Type: chemical
Organism: Homo sapiens

Targets:
- [this chemical] down-regulates the activity of BRD2 by chemical inhibition. PMID 30080437
- [this chemical] down-regulates the activity of BRD4 by chemical inhibition. PMID 20871596

Regulator: Tert-butyl 2-[(9S)-7-(4-chlorophenyl)-4,5,13-trimethyl-3-thia-1,8,11,12-tetrazatricyclo[8.3.0.02,6]trideca-2(6),4,7,10,12-pentaen-9-yl]acetate
Identifier: CID:46907787